Organism: Homo sapiens

Ligands in cell-cell communication lists:
FN1 (Fibronectin): listed by CellPhoneDB v5, ICELLNET v2; Adhesion by Fibronectin; adhesion-adhesion; ECM interaction: FN1; PMID 33731188
MADCAM1 (Mucosal addressin cell adhesion molecule 1): listed by CellPhoneDB v5, ICELLNET v2; adhesion-adhesion; Cell adhesion; PMID 20118278
VCAM1 (Vascular cell adhesion protein 1): listed by CellPhoneDB v5, ICELLNET v2; Adhesion by VCAM; ligand-receptor; Cell adhesion; PMID 20118278

Receptor: ITGB7+ITGA4